dkc1 (ZFIN:ZDB-GENE-031118-120)
GO-CAM causal activity model. Organism: Danio rerio.

Annotated activities:
- dkc1 acts causally upstream of or within rRNA processing [mutant phenotype: PMID 22299032]
- dkc1 acts causally upstream of or within definitive hemopoiesis [genetic interaction: PMID 22299032]